Schematic diagram illustrating the role of bone marrow-derived Alpha-SMA+ macrophages in atherosclerotic plaque formation
Dysregulated cholesterol uptake and efflux of bone marrow-derived α-SMA+ macrophages contribute to atherosclerotic plaque formation. Menglu Li, et al. Cell Mol Life Sci. 2025 Dec;82(1). PMC11955436, F6

Schematic diagram illustrating the role of bone marrow-derived α-SMA+ macrophages in atherosclerotic plaque formation. Macrophage-expressed α-SMA enhances SR-A expression via the AKT signaling pathway, leading to increased lipid binding and uptake. Concurrently, α-SMA suppresses ABCA1 expression, thereby reducing lipid efflux. This imbalance promotes lipid accumulation and contributes to atherosclerotic plaque formation

Candidate Homo sapiens genes, from OCR of the figure and alias matching: MSR1, AKT1, AKT2, AKT3, SMN1, C5, C6, C7, C8A, C8B, C8G, C9, DYM, ACTA1, ABCA1
